MNXR103415: Retinal dehydrogenase (NADPH)

Reaction: 13-cis-retinal (MNXM1364168) + NADP(+) (MNXM5) + H2O (WATER) = 2 H(+) (MNXM1) + 13-cis-retinoate (MNXM58377) + NADPH (MNXM738702)
Mass and charge balanced.
Compounds:
- 13-cis-retinal (MNXM1364168; chebi:45487), C20H28O, charge 0, SMILES CC1=C(/C=C/C(C)=C/C=C/C(C)=C\C=O)C(C)(C)CCC1
- NADP(+) (MNXM5; chebi:58349), C21H25N7O17P3, charge -3, SMILES NC(=O)C1=CC=C[N+]([C@@H]2O[C@H](COP(=O)([O-])OP(=O)([O-])OC[C@H]3O[C@@H](N4C=NC5=C4N=CN=C5N)[C@H](OP(=O)([O-])[O-])[C@@H]3O)[C@@H](O)[C@H]2O)=C1
- H2O (WATER; mnx:WATER), H2O, charge 0, SMILES [H]O[H]
- H(+) (MNXM1; mnx:PROTON), H, charge 1, SMILES [H+]
- 13-cis-retinoate (MNXM58377; chebi:169952), C20H27O2, charge -1, SMILES CC1=C(/C=C/C(C)=C/C=C/C(C)=C\C(=O)[O-])C(C)(C)CCC1
- NADPH (MNXM738702; chebi:57783), C21H26N7O17P3, charge -4, SMILES NC(=O)C1=CN([C@@H]2O[C@H](COP(=O)([O-])OP(=O)([O-])OC[C@H]3O[C@@H](N4C=NC5=C4N=CN=C5N)[C@H](OP(=O)([O-])[O-])[C@@H]3O)[C@@H](O)[C@H]2O)C=CC1

The same reaction in each source database:
- BiGG RADH4 (Retinal dehydrogenase (NADPH)): 2 H+ + Nicotinamide adenine dinucleotide phosphate - reduced + 13-cis-retinoate = H2O H2O + Nicotinamide adenine dinucleotide phosphate + Cis-13-retinal
- VMH RADH4: Water + Nicotinamide adenine dinucleotide phosphate + 13-cis-retinal => 2 h + Nicotinamide adenine dinucleotide phosphate - reduced + 13-cis-retinoate
